daunorubicinol
organism not stated, Comparative Toxicogenomics Database, MeSH C000847

Interactions in context:
- AKR1B10 protein results in increased chemical synthesis of daunorubicinol (PMID 21640744)
